Candidate Homo sapiens genes, from OCR of the figure and alias matching: RPS7, RPS8, RPS11, RPS15, RPS18, RPS19, RPL14, RPL22, RPL36, CLPP, MATK, MT-TA, COMA, MT-CYB, PC

Caption: Comparative analysis of plastid transcriptomes in cucumber. Gene expression fold change in flowers is presented relative to expression level in leaves. For each gene, an average signal from all probes targeting this gene is reported. Genes are grouped according to their function. A - only results with statistical significance (average p-value of all the probes per gene < 0.05) are presented. B - all gene expression data are displayed on the chloroplast metabolic pathway diagram. Expression changes transformed to logarithmic values are displayed in colors, according to the red-blue scale.
Paper: A tiling microarray for global analysis of chloroplast genome expression in cucumber and other plants. Agnieszka Żmieńko, et al. Plant Methods. 2011;7:29-29. PMC3195753, F3
Pathway figure: Comparative analysis of plastid transcriptomes in cucumber
